Organism: Homo sapiens

Complexes listed under this subunit:
1. [this subunit] x4 [PDB; PDB:2vsc, PDB:5tzt, PDB:7wn8, PDB:8rp8, PDB:4kjy, PDB:7myz, PDB:5iwl, PDB:8zca]

Subunit: CD47